YNL194C (SGD:S000005138)
GO-CAM causal activity model. Organism: Saccharomyces cerevisiae S288C.

Annotated activities:
- YNL194C has no recorded molecular function [no data found: GO_REF:0000015]
- YNL194C acts in ascospore formation [mutant phenotype: PMID 11784867]
Other statements:
- YNL194C (located in cell periphery) [high throughput direct assay: PMID 26928762]
- YNL194C (located in cytoplasm) [high throughput direct assay: PMID 11914276]
- YNL194C (located in eisosome) [direct assay: PMID 11784867]
- YNL194C (located in endoplasmic reticulum) [high throughput direct assay: PMID 11914276]
- YNL194C (located in plasma membrane) [high throughput direct assay: PMID 16622836]